Network: MV C to PKR-eIF2alpha signaling pathway
KEGG network element N00696, Homo sapiens
Type: Pathogen

Definition:
C -| EIF2AK2

Steps:
1) C inhibits EIF2AK2.

Perturbants:
* K22280 (C)  C; measles protein C

Genes:
* EIF2AK2; eukaryotic translation initiation factor 2 alpha kinase 2 (GeneID 5610)

Network maps:
* Measles virus (MV) (nt06169)

Pathways:
* Measles (hsa05162)

Diseases:
* Measles (H00394)

References:
* Toth AM et al. Protein kinase PKR mediates the apoptosis induction and growth restriction phenotypes of C protein-deficient measles virus. J Virol 83:961-8 (2009) doi:10.1128/JVI.01669-08
* Pfaller CK et al. Measles virus C protein impairs production of defective copyback double-stranded viral RNA and activation of protein kinase R. J Virol 88:456-68 (2014) doi:10.1128/JVI.02572-13
* Jiang Y et al. Host-Pathogen Interactions in Measles Virus Replication and Anti-Viral Immunity. Viruses 8:E308 (2016) doi:10.3390/v8110308
